# cdc2 (part 2 of 2)

Organism: Schizosaccharomyces pombe
Source: Gene Ontology annotations (PomBase)

- mkh1 (SPAC1F3.02c), MEK kinase (MEKK) Mkh1: target of cyclin-dependent protein serine/threonine kinase activity, experiment, during or as part of mitotic M phase, PMID 27984725
- spo15 (SPAC1F3.06c), mitotic and meiotic spindle pole body protein, gamma tubulin complex linker-related Spo15: target of cyclin-dependent protein serine/threonine kinase activity, experiment, during or as part of mitotic M phase, PMID 27984725
- cdc12 (SPAC1F5.04c), cytokinetic formin Cdc12: target of cyclin-dependent protein serine/threonine kinase activity, experiment, during or as part of mitotic M phase, PMID 27984725; target of cyclin-dependent protein serine/threonine kinase activity, experiment, during or as part of mitotic metaphase, negative regulation of mitotic actomyosin contractile ring assembly, PMID 29343550
- cmk2 (SPAC23A1.06c), MAPK-activated protein kinase Cmk2: target of cyclin-dependent protein serine/threonine kinase activity, experiment, during or as part of mitotic M phase, PMID 27984725
- plo1 (SPAC23C11.16), Polo kinase Plo1: target of cyclin-dependent protein serine/threonine kinase activity, experiment, during or as part of mitotic M phase, PMID 27984725
- rad4 (SPAC23C4.18c), BRCT domain protein Rad4: target of cyclin-dependent protein serine/threonine kinase activity, experiment, during or as part of mitotic M phase, PMID 27984725
- nup146 (SPAC23D3.06c), nucleoporin, WD repeat Nup146: target of cyclin-dependent protein serine/threonine kinase activity, experiment, during or as part of mitotic M phase, PMID 27984725
- SPOM_SPAC24B11.07C (SPAC24B11.07c), oxidoreductase: target of cyclin-dependent protein serine/threonine kinase activity, experiment, during or as part of mitotic M phase, PMID 27984725
- cdc25 (SPAC24H6.05), protein tyrosine phosphatase Cdc25: target of cyclin-dependent protein serine/threonine kinase activity, experiment, during or as part of mitotic M phase, PMID 27984725; target of cyclin-dependent protein kinase activity, direct assay, during or as part of positive regulation of G2/M transition of mitotic cell cycle, PMID 22665807
- SPOM_SPAC24H6.08 (SPAC24H6.08), uncharacterized protein: target of cyclin-dependent protein serine/threonine kinase activity, experiment, during or as part of mitotic M phase, PMID 27984725
- gef1 (SPAC24H6.09), RhoGEF for Cdc42 (Gef1): target of cyclin-dependent protein serine/threonine kinase activity, experiment, during or as part of mitotic M phase, PMID 27984725
- rga2 (SPAC26A3.09c), putative Rho-type GTPase-activating protein Rga2: target of cyclin-dependent protein serine/threonine kinase activity, experiment, during or as part of mitotic M phase, PMID 27984725
- mgs1 (SPAC26H5.02c), DNA replication ATPase: target of cyclin-dependent protein serine/threonine kinase activity, experiment, during or as part of mitotic M phase, PMID 27984725
- rga3 (SPAC29A4.11), Rho-type GTPase-activating protein Rga3: target of cyclin-dependent protein serine/threonine kinase activity, experiment, during or as part of mitotic M phase, PMID 27984725
- prp3 (SPAC29E6.02), U4/U5/U6 small nuclear ribonucleoprotein complex subunit Prp3: target of cyclin-dependent protein serine/threonine kinase activity, experiment, during or as part of mitotic M phase, PMID 27984725
- pom1 (SPAC2F7.03c), DYRK family cell polarity protein kinase Pom1: target of cyclin-dependent protein serine/threonine kinase activity, experiment, during or as part of mitotic M phase, PMID 27984725
- nup124 (SPAC30D11.04c), nucleoporin Nup124: target of cyclin-dependent protein serine/threonine kinase activity, experiment, during or as part of mitotic M phase, PMID 27984725
- rad52 (SPAC30D11.10), DNA recombination mediator Rad52 (previously Rad22): target of cyclin-dependent protein serine/threonine kinase activity, experiment, during or as part of mitotic M phase, PMID 27984725
- dbp10 (SPAC31A2.07c), ATP-dependent RNA helicase Dbp10: target of cyclin-dependent protein serine/threonine kinase activity, experiment, during or as part of mitotic M phase, PMID 27984725
- rod1 (SPAC31A2.12), arrestin/PY protein 1: target of cyclin-dependent protein serine/threonine kinase activity, experiment, during or as part of mitotic M phase, PMID 27984725
- bun107 (SPAC31A2.14), WD repeat-containing protein: target of cyclin-dependent protein serine/threonine kinase activity, experiment, during or as part of mitotic M phase, PMID 27984725
- spo12 (SPAC3F10.15c), Spo12 family nuclear protein: target of cyclin-dependent protein serine/threonine kinase activity, experiment, during or as part of mitotic M phase, PMID 27984725
- mpd2 (SPAC4F10.13c), GYF domain protein: target of cyclin-dependent protein serine/threonine kinase activity, experiment, during or as part of mitotic M phase, PMID 27984725
- ppc89 (SPAC4H3.11c), protein Ppc89: target of cyclin-dependent protein serine/threonine kinase activity, experiment, during or as part of mitotic M phase, PMID 27984725
- pof1 (SPAC57A10.05c), F-box/WD repeat-containing protein Pof1: target of cyclin-dependent protein serine/threonine kinase activity, experiment, during or as part of mitotic M phase, PMID 27984725
- ies2 (SPAC6B12.05c), Ino80 complex subunit Ies2: target of cyclin-dependent protein serine/threonine kinase activity, experiment, during or as part of mitotic M phase, PMID 27984725
- rif1 (SPAC6F6.17), telomere length regulator Rif1: target of cyclin-dependent protein serine/threonine kinase activity, experiment, during or as part of mitotic M phase, PMID 27984725
- slf1 (SPAC821.03c), protein Slf1: target of cyclin-dependent protein serine/threonine kinase activity, experiment, during or as part of mitotic M phase, PMID 27984725
- wis4 (SPAC9G1.02), MAP kinase kinase kinase Wis4: target of cyclin-dependent protein serine/threonine kinase activity, experiment, during or as part of mitotic M phase, PMID 27984725
- cyk3 (SPAC9G1.06c), cytokinesis protein Cyk3: target of cyclin-dependent protein serine/threonine kinase activity, experiment, during or as part of mitotic M phase, PMID 27984725
- SPOM_SPAC9G1.07 (SPAC9G1.07), Schizosaccharomyces specific protein: target of cyclin-dependent protein serine/threonine kinase activity, experiment, during or as part of mitotic M phase, PMID 27984725
- inp53 (SPAC9G1.10c), inositol polyphosphate phosphatase: target of cyclin-dependent protein serine/threonine kinase activity, experiment, during or as part of mitotic M phase, PMID 27984725
- abp1 (SPAPJ760.02c), cofilin/tropomyosin family protein abp1: target of cyclin-dependent protein serine/threonine kinase activity, experiment, during or as part of mitotic M phase, PMID 27984725
- pre6 (SPBC106.16), proteasome core particle subunit alpha 4: target of cyclin-dependent protein serine/threonine kinase activity, experiment, during or as part of mitotic M phase, PMID 27984725
- pob1 (SPBC1289.04c), Boi family protein: target of cyclin-dependent protein serine/threonine kinase activity, experiment, during or as part of mitotic M phase, PMID 27984725
- adn2 (SPBC1289.10c), transcription factor: target of cyclin-dependent protein serine/threonine kinase activity, experiment, during or as part of mitotic M phase, PMID 27984725
- sad1 (SPBC12D12.01), protein Sad1: target of cyclin-dependent protein serine/threonine kinase activity, experiment, during or as part of mitotic M phase, PMID 27984725
- ani1 (SPBC1347.02), FKBP-type peptidyl-prolyl cis-trans isomerase: target of cyclin-dependent protein serine/threonine kinase activity, experiment, during or as part of mitotic M phase, PMID 27984725
- vts1 (SPBC13E7.03c), RNA hairpin-binding protein: target of cyclin-dependent protein serine/threonine kinase activity, experiment, during or as part of mitotic M phase, PMID 27984725
- SPOM_SPBC13E7.07 (SPBC13E7.07), uncharacterized protein: target of cyclin-dependent protein serine/threonine kinase activity, experiment, during or as part of mitotic M phase, PMID 27984725
- brf1 (SPBC13E7.10c), transcription factor TFIIIB subunit Brf1: target of cyclin-dependent protein serine/threonine kinase activity, experiment, during or as part of mitotic M phase, PMID 27984725
- tam10 (SPBC14C8.19), protein tam10: target of cyclin-dependent protein serine/threonine kinase activity, experiment, during or as part of mitotic M phase, PMID 27984725
- tea2 (SPBC1604.20c), kinesin family plus-end directed microtubule motor Tea2: target of cyclin-dependent protein serine/threonine kinase activity, experiment, during or as part of mitotic M phase, PMID 27984725
- nrm1 (SPBC16A3.07c), protein nrm1: target of cyclin-dependent protein serine/threonine kinase activity, experiment, during or as part of mitotic M phase, PMID 27984725
- srp40 (SPBC1711.05), nucleocytoplasmic transport chaperone Srp40: target of cyclin-dependent protein serine/threonine kinase activity, experiment, during or as part of mitotic M phase, PMID 27984725
- SPOM_SPBC17A3.05C (SPBC17A3.05c), J domain-containing protein: target of cyclin-dependent protein serine/threonine kinase activity, experiment, during or as part of mitotic M phase, PMID 27984725
- rhs1 (SPBC17D1.05), protein rhs1: target of cyclin-dependent protein serine/threonine kinase activity, experiment, during or as part of mitotic M phase, PMID 27984725
- cnt5 (SPBC17G9.08c), centaurin Cnt5: target of cyclin-dependent protein serine/threonine kinase activity, experiment, during or as part of mitotic M phase, PMID 27984725
- sce3 (SPBC18H10.04c), translation initiation factor: target of cyclin-dependent protein serine/threonine kinase activity, experiment, during or as part of mitotic M phase, PMID 27984725
- bqt4 (SPBC19C7.10), integral nuclear inner membrane protein Bqt4: target of cyclin-dependent protein serine/threonine kinase activity, experiment, during or as part of mitotic M phase, PMID 27984725
- psy2 (SPBC216.01c), serine/threonine protein phosphatase PP4 regulatory subunit 3 Psy2: target of cyclin-dependent protein serine/threonine kinase activity, experiment, during or as part of mitotic M phase, PMID 27984725
- mmb1 (SPBC25B2.07c), mitochondrial microtubule binder Mmb1: target of cyclin-dependent protein serine/threonine kinase activity, experiment, during or as part of mitotic M phase, PMID 27984725
- ask1 (SPBC27.02c), DASH complex subunit Ask1: target of cyclin-dependent protein serine/threonine kinase activity, experiment, during or as part of mitotic M phase, PMID 27984725
- rga4 (SPBC28E12.03), Rho-type GTPase-activating protein Rga4: target of cyclin-dependent protein serine/threonine kinase activity, experiment, during or as part of mitotic M phase, PMID 27984725
- sfr1 (SPBC28F2.07), DNA recombination mediator Sfr1: target of cyclin-dependent protein serine/threonine kinase activity, experiment, during or as part of mitotic M phase, PMID 27984725; target of cyclin-dependent protein serine/threonine kinase activity, experiment, during or as part of meiotic prophase I, PMID 39174851
- hmo1 (SPBC28F2.11), upstream binding transcription factor, RNA polymerase I specific, Hmo1: target of cyclin-dependent protein serine/threonine kinase activity, experiment, during or as part of mitotic M phase, PMID 27984725
- atf1 (SPBC29B5.01), Atf-CREB family transcription factor Atf1: target of cyclin-dependent protein serine/threonine kinase activity, experiment, during or as part of mitotic M phase, PMID 27984725
- ebs1 (SPBC2F12.03c), EST1 family protein: target of cyclin-dependent protein serine/threonine kinase activity, experiment, during or as part of mitotic M phase, PMID 27984725
- hip1 (SPBC31F10.13c), histone chaperone Hip1: target of cyclin-dependent protein serine/threonine kinase activity, experiment, during or as part of mitotic M phase, PMID 27984725
- pch1 (SPBC32F12.06), P-TEFB-associated cyclin T Pch1: target of cyclin-dependent protein serine/threonine kinase activity, experiment, during or as part of mitotic M phase, PMID 27984725
- pic1 (SPBC336.15), INCENP-like protein Pic1: target of cyclin-dependent protein serine/threonine kinase activity, experiment, during or as part of mitotic M phase, PMID 27984725
- tmf1 (SPBC365.07c), TATA element modulatory factor-like protein: target of cyclin-dependent protein serine/threonine kinase activity, experiment, during or as part of mitotic M phase, PMID 27984725
- mug176 (SPBC3H7.14), BRCT domain protein: target of cyclin-dependent protein serine/threonine kinase activity, experiment, during or as part of mitotic M phase, PMID 27984725
- wis1 (SPBC409.07c), mitogen-activated protein kinase kinase Wis1: target of cyclin-dependent protein serine/threonine kinase activity, experiment, during or as part of mitotic M phase, PMID 27984725
- SPOM_SPBC428.10 (SPBC428.10), uncharacterized protein: target of cyclin-dependent protein serine/threonine kinase activity, experiment, during or as part of mitotic M phase, PMID 27984725
- wpl1 (SPBC428.17c), WAPL family protein: target of cyclin-dependent protein serine/threonine kinase activity, experiment, during or as part of mitotic M phase, PMID 27984725
- sep1 (SPBC4C3.12), DNA-binding forkhead transcription factor Sep1: target of cyclin-dependent protein serine/threonine kinase activity, experiment, during or as part of mitotic M phase, PMID 27984725
- kin1 (SPBC4F6.06), MARK/PAR-1 kinase Kin1: target of cyclin-dependent protein serine/threonine kinase activity, experiment, during or as part of mitotic M phase, PMID 27984725
- pxl1 (SPBC4F6.12), paxillin-like protein Pxl1: target of cyclin-dependent protein serine/threonine kinase activity, experiment, during or as part of mitotic M phase, PMID 27984725; target of cyclin-dependent protein serine/threonine kinase activity, experiment, during or as part of negative regulation of exit from mitosis, PMID 34133210
- swi10 (SPBC4F6.15c), DNA repair endonuclease non-catalytic (ERCC1) subunit Swi10: target of cyclin-dependent protein serine/threonine kinase activity, experiment, during or as part of mitotic M phase, PMID 27984725
- mod5 (SPBC530.04), Tea1-anchoring protein Mod5: target of cyclin-dependent protein serine/threonine kinase activity, experiment, during or as part of mitotic M phase, PMID 27984725
- ppk30 (SPBC6B1.02), Ark1/Prk1 family protein kinase Ppk30: target of cyclin-dependent protein serine/threonine kinase activity, experiment, during or as part of mitotic M phase, PMID 27984725
- sog2 (SPBC887.09c), leucine-rich repeat protein Sog2: target of cyclin-dependent protein serine/threonine kinase activity, experiment, during or as part of mitotic M phase, PMID 27984725
- kms2 (SPBC947.12), protein Kms2: target of cyclin-dependent protein serine/threonine kinase activity, experiment, during or as part of mitotic M phase, PMID 27984725
- pib2 (SPBC9B6.03), zf-FYVE type zinc finger protein and glutamine sensor Pib2: target of cyclin-dependent protein serine/threonine kinase activity, experiment, during or as part of mitotic M phase, PMID 27984725
- SPOM_SPBC9B6.11C (SPBC9B6.11c), CCR4/nocturin family endoribonuclease: target of cyclin-dependent protein serine/threonine kinase activity, experiment, during or as part of mitotic M phase, PMID 27984725
- SPOM_SPBP8B7.26 (SPBP8B7.26), uncharacterized protein: target of cyclin-dependent protein serine/threonine kinase activity, experiment, during or as part of mitotic M phase, PMID 27984725
- SPOM_SPBPB7E8.02 (SPBPB7E8.02), PSP1 family protein: target of cyclin-dependent protein serine/threonine kinase activity, experiment, during or as part of mitotic M phase, PMID 27984725
- utp502 (SPCC1450.03), ribonucleoprotein complex protein Utp502: target of cyclin-dependent protein serine/threonine kinase activity, experiment, during or as part of mitotic M phase, PMID 27984725
- lnp1 (SPCC1620.07c), protein lunapark: target of cyclin-dependent protein serine/threonine kinase activity, experiment, during or as part of mitotic M phase, PMID 27984725
- tfg1 (SPCC1620.09c), transcription factor TFIIF complex alpha subunit Tfg1: target of cyclin-dependent protein serine/threonine kinase activity, experiment, during or as part of mitotic M phase, PMID 27984725
- mcm4 (SPCC16A11.17), MCM DNA helicase complex subunit Mcm4: target of cyclin-dependent protein serine/threonine kinase activity, experiment, during or as part of mitotic M phase, PMID 27984725
- scw1 (SPCC16C4.07), RNA-binding protein Scw1: target of cyclin-dependent protein serine/threonine kinase activity, experiment, during or as part of mitotic M phase, PMID 27984725
- ccq1 (SPCC188.07), shelterin complex HEAT repeat subunit Ccq1: target of cyclin-dependent protein serine/threonine kinase activity, experiment, during or as part of mitotic M phase, PMID 27984725
- pdr16 (SPCC23B6.04c), sec14 family protein: target of cyclin-dependent protein serine/threonine kinase activity, experiment, during or as part of mitotic M phase, PMID 27984725
- nup60 (SPCC285.13c), nucleoporin Nup60: target of cyclin-dependent protein serine/threonine kinase activity, experiment, during or as part of mitotic M phase, PMID 27984725
- mto1 (SPCC417.07c), gamma tubulin complex linker Mto1: target of cyclin-dependent protein serine/threonine kinase activity, experiment, during or as part of mitotic M phase, PMID 27984725
- nur1 (SPCC4G3.11), protein nur1: target of cyclin-dependent protein serine/threonine kinase activity, experiment, during or as part of mitotic M phase, PMID 27984725
- sup35 (SPCC584.04), eRF3-like class 2 translation release factor sup35: target of cyclin-dependent protein serine/threonine kinase activity, experiment, during or as part of mitotic M phase, PMID 27984725
- epe1 (SPCC622.16c), Jmjc domain-containing protein Epe1: target of cyclin-dependent protein serine/threonine kinase activity, experiment, during or as part of mitotic M phase, PMID 27984725
- rgf3 (SPCC645.06c), RhoGEF for Rho1, Rgf3: target of cyclin-dependent protein serine/threonine kinase activity, experiment, during or as part of mitotic M phase, PMID 27984725
- mmi1 (SPCC736.12c), YTH family RNA-binding protein Mmi1: target of cyclin-dependent protein serine/threonine kinase activity, experiment, during or as part of mitotic M phase, PMID 27984725
- alp14 (SPCC895.07), microtubule polymerase alp14: target of cyclin-dependent protein serine/threonine kinase activity, experiment, during or as part of mitotic M phase, PMID 27984725
- bpb1 (SPCC962.06c), zinc finger-splicing factor Bpb1: target of cyclin-dependent protein serine/threonine kinase activity, experiment, during or as part of mitotic M phase, PMID 27984725
- puf6 (SPCP1E11.11), Puf family RNA-binding protein Puf6: target of cyclin-dependent protein serine/threonine kinase activity, experiment, during or as part of mitotic M phase, PMID 27984725
- vps5 (SPCPJ732.01), retromer complex subunit Vps5: target of cyclin-dependent protein serine/threonine kinase activity, experiment, during or as part of mitotic M phase, PMID 27984725
- wee1 (SPCC18B5.03), protein kinase Wee1: target of cyclin-dependent protein serine/threonine kinase activity, direct assay, PMID 31644361
- fic1 (SPBC83.18c), contractile ring-membrane anchor Fic1: target of cyclin-dependent protein serine/threonine kinase activity, direct assay, during or as part of regulation of establishment or maintenance of bipolar cell polarity, PMID 32878942
- imp2 (SPBC11C11.02), F-BAR domain protein Imp2: target of cyclin-dependent protein serine/threonine kinase activity, experiment, during or as part of mitotic anaphase, negative regulation of mitotic cytokinesis, PMID 34402513
- cnp20 (SPBC800.13), centromere receptor protein cnp20: target of cyclin-dependent protein serine/threonine kinase activity, experiment, during or as part of mitotic M phase, positive regulation of kinetochore assembly, PMID 34810257
- hhp2 (SPAC23C4.12), serine/threonine protein kinase (CK1 family) Hhp2: target of cyclin-dependent protein serine/threonine kinase activity, direct assay, during or as part of mitotic M phase, PMID 41354344
- cdc18 (SPBC14C8.07c), MCM loader: target of cyclin-dependent protein serine/threonine kinase activity, direct assay, PMID 9177184; target of cyclin-dependent protein serine/threonine kinase activity, mutant phenotype, during or as part of G1/S transition of mitotic cell cycle, negative regulation of mitotic DNA replication initiation, PMID 9353247; target of cyclin-dependent protein serine/threonine kinase activity, direct assay, during or as part of mitotic G2 phase, negative regulation of mitotic DNA replication initiation, PMID 9436991; target of cyclin-dependent protein serine/threonine kinase activity, experiment, during or as part of mitotic metaphase, positive regulation of protein catabolic process, PMID 9755169
- sds23 (SPBC646.13), protein sds23: target of cyclin-dependent protein serine/threonine kinase activity, direct assay, PMID 9242669

Regulator gene: SPBC11B10.09, cyclin-dependent protein kinase Cdk1/Cdc2
